KIF11
Type: protein
Organism: Homo sapiens
Identifier: P52732
Protein name: Kinesin-like protein KIF11

Targets:
1. KIF11 up-regulates Plus-end directed sliding movement (phenotype) (indirect). PMID 19773780
2. KIF11 up-regulates Spindle_assembly (phenotype) (indirect). PMID 21969468